L-valine biosynthesis in Vibrio atlanticus (strain LGP32) (Vibrio splendidus (strain Mel32))

Class: Amino-acid biosynthesis

Sub-pathway: L-valine from pyruvate
Step 2 of 4: Ketol-acid reductoisomerase (NADP(+)), gene ilvC (VS_0061), UniProt B7VGL9, EC 1.1.1.86
  (2R)-2,3-dihydroxy-3-methylbutanoate + NADP(+) = (2S)-2-acetolactate + NADPH + H(+) [RHEA:22068]
  (2R,3R)-2,3-dihydroxy-3-methylpentanoate + NADP(+) = (S)-2-ethyl-2-hydroxy-3-oxobutanoate + NADPH + H(+) [RHEA:13493]
  Cofactors: Mg(2+)
  Function: Involved in the biosynthesis of branched-chain amino acids (BCAA). Catalyzes an alkyl-migration followed by a ketol-acid reduction of (S)-2-acetolactate (S2AL) to yield (R)-2,3-dihydroxy-isovalerate. In the isomerase reaction, S2AL is rearranged via a Mg-dependent methyl migration to produce 3-hydroxy-3-methyl-2-ketobutyrate (HMKB). In the reductase reaction, this 2-ketoacid undergoes a metal-dependent reduction by NADPH to yield (R)-2,3-dihydroxy-isovalerate.
  Evidence for the pathway: by sequence model
Step 3 of 4: Dihydroxy-acid dehydratase, gene ilvD (VS_3146), UniProt B7VMZ0, EC 4.2.1.9
  (2R)-2,3-dihydroxy-3-methylbutanoate => 3-methyl-2-oxobutanoate + H2O [RHEA:24809]
  (2R,3R)-2,3-dihydroxy-3-methylpentanoate => (S)-3-methyl-2-oxopentanoate + H2O [RHEA:27694]
  Cofactors: [2Fe-2S] cluster, Mg(2+)
  Evidence for the pathway: by sequence model
